A drug

## Properties
- Formula: C9H13N3O4
- Exact mass: 227.0906
- Mol weight: 227.22

## Efficacy
- Antiviral

## Targets
- HBV reverse transcriptase

## Pathways of the targets
- Viral genome structure (ko03230)
- Viral replication (ko03240)
- Hepatitis B (ko05161)

## Class
- Antiviral
- DG01440  Arabinofuranosyl type antiviral

Name of this drug: Torcitabine (USAN/INN)
KEGG drug D06196

## Classification
- Drug groups > Antiviral > DG01440  Arabinofuranosyl type antiviral
- Antimicrobials > Antivirals > Genome replication inhibitor > HBV reverse transcriptase inhibitor
- Prodrugs [br08324.html]

## Comment
- Treatment of hepatitis B infection
- Same as: C21554

## Cross-references
- CAS: 40093-94-5
- PubChem: 47207854
- PDB-CCD: LDC[PDBj]
- LigandBox: D06196
